Idazoxan
Mus musculus, Comparative Toxicogenomics Database, MeSH D019329

Idazoxan results in increased activity of protein:
- Taar1 (PMID 19725810)

Interactions in context:
- Idazoxan inhibits the reaction [Bee Venoms promotes the reaction [Methamphetamine results in increased expression of FOS protein]] (PMID 20950675)
- [Idazoxan results in increased activity of TAAR1 protein] which results in increased abundance of Cyclic AMP (PMID 19725810)
